2-morpholin-4-yl-6-thianthren-1-yl-pyran-4-one
organism not stated, Comparative Toxicogenomics Database, MeSH C495818

2-morpholin-4-yl-6-thianthren-1-yl-pyran-4-one results in decreased activity of protein:
- ATM (PMID 19182866)
